Ctdp1 (MGI:MGI:1926953)
GO-CAM causal activity model. Organism: Mus musculus.

Annotated activities:
- Ctdp1 has protein binding; input Polr2j [PMID 15226435]